Reaction: UDP-N-acetyl-alpha-D-glucosamine + Undecaprenyl phosphate = UMP + Undecaprenyl diphospho N-acetyl-glucosamine + H(+)
Mass and charge balanced.
Compounds:
- UDP-N-acetyl-alpha-D-glucosamine (MNXM1104529; chebi:57705), C17H25N3O17P2, charge -2, SMILES CC(=O)N[C@H]1[C@@H](OP(=O)([O-])OP(=O)([O-])OC[C@H]2O[C@@H](N3C=CC(=O)NC3=O)[C@H](O)[C@@H]2O)O[C@H](CO)[C@@H](O)[C@@H]1O
- Undecaprenyl phosphate (MNXM733031; biggM:udcpp), C55H90O4P, charge -1, SMILES CC(C)=CCCC(C)=CCCC(C)=CCCC(C)=CCCC(C)=CCCC(C)=CCCC(C)=CCCC(C)=CCCC(C)=CCCC(C)=CCCC(C)=CCOP(=O)([O-])O
- UMP (MNXM1104823; chebi:57865), C9H11N2O9P, charge -2, SMILES O=C1C=CN([C@@H]2O[C@H](COP(=O)([O-])[O-])[C@@H](O)[C@H]2O)C(=O)N1
- Undecaprenyl diphospho N-acetyl-glucosamine (MNXM1363753; biggM:unaga), C63H103NO12P2, charge -2, SMILES CC(=O)NC1C(OP(=O)([O-])OP(=O)([O-])OCC=C(C)CCC=C(C)CCC=C(C)CCC=C(C)CCC=C(C)CCC=C(C)CCC=C(C)CCC=C(C)CCC=C(C)CCC=C(C)CCC=C(C)C)OC(CO)C(O)C1O
- H(+) (MNXM1; mnx:PROTON), H, charge 1, SMILES [H+]

The same reaction in each source database:
- BiGG: UMP C9H11N2O9P + Undecaprenyl diphospho N-acetyl-glucosamine = UDP-N-acetyl-D-glucosamine + Undecaprenyl phosphate
- VMH: UDP-N-acetyl-alpha-D-glucosamine(2-) + Undecaprenyl phosphate => UMP + Undecaprenyl diphospho N-acetyl-glucosamine

Names: UDP-N-acetylglucosamine:undecaprenylphosphate N-acetylglucosamine -1-phosphate transferase

Source identifiers: BiGG ACGAMT, VMH ACGAMT
MetaNetX MNXR152762
